Pathway: adenosylcobalamin biosynthesis
Organism: Prochlorococcus marinus (strain MIT 9301)

Class: Cofactor biosynthesis

Member: Cobyric acid synthase, gene cobQ (P9301_13521), UniProt A3PE00
  Function: Catalyzes amidations at positions B, D, E, and G on adenosylcobyrinic A,C-diamide. NH(2) groups are provided by glutamine, and one molecule of ATP is hydrogenolyzed for each amidation.
  Evidence for the pathway: by sequence model
